Curated chemical-gene interactions, Comparative Toxicogenomics Database
Organism: Mus musculus

Interactions in context:
- [NR1I2 protein affects the susceptibility to Pregnenolone Carbonitrile] which affects the abundance of the compound (PMID 38971454)

Effects on cell and tissue processes:
- [Podophyllotoxin affects carbohydrate metabolic process] which results in decreased abundance of the compound, in Heart (PMID 39706312)
- [sodium arsenite results in increased carbohydrate metabolic process] which results in increased abundance of the compound, in Liver (PMID 33933676)

Compound: Mannose (MeSH D008358)
